activating transcription factor 1 (Cyclic AMP-dependent transcription factor ATF-1, ATF1, UniProt P18846)

Organism: Homo sapiens

Function:
This protein binds the cAMP response element (CRE) (consensus:5'-GTGACGT[AC][AG]-3'), a sequence present in many viral and cellular promoters. Binds to the Tax-responsive element (TRE) of HTLV-I. Mediates PKA-induced stimulation of CRE-reporter genes

Regulation:
Mitogen-activated protein kinase 14 activates (+) activating transcription factor 1